uncharacterized protein
KEGG ortholog K06872

## Functional classification
  KEGG Orthology (KO) > Not Included in Pathway or Brite > Poorly characterized > Function unknown

## Genes in model organisms
  Escherichia coli K-12 MG1655: ygcG
  Bacillus subtilis subsp. subtilis 168: ydjH
  Pseudomonas aeruginosa PAO1: PA0536, PA1450, PA1451
  Synechocystis sp. PCC 6803: sll1390

## Cross-references
  COG: COG1512
